Reaction: cyclic ketone (MNXM16953) + a quinol (MNXM4100) = C15602 (MNXM496895) + Cyclic secondary alcohol (MNXM507281)
Not balanced or not checked.
Compounds:
- cyclic ketone (MNXM16953; chebi:3992)
- a quinol (MNXM4100; metacycM:Reduced-Quinones), C6H2O2*4, charge 0, SMILES [*]C1=C([*])C(O)=C([*])C([*])=C1O
- C15602 (MNXM496895; seedM:cpd19168)
- Cyclic secondary alcohol (MNXM507281; chebi:3993), C7H13O*, charge 0, SMILES [*]C(O)C1CCCCC1

The same reaction in each source database:
- ModelSEED: Cyclic secondary alcohol + C15602 = Cyclic ketone + p-Hydroquinone

Names: cyclic alcohol:quinone oxidoreductase; R09742; cyclic alcohol dehydrogenase (quinone)
EC numbers: 1.1.5.7 (cyclic alcohol dehydrogenase (quinone))
Source identifiers: ModelSEED rxn16590
MetaNetX MNXR173820
